MNXR103819: RE3168

Reaction: Cis,cis,cis-10,13,16-docosatrienoyl-CoA + NADP(+) = H(+) + Trans,cis,cis,cis-2,10,13,16-docosatetraenoyl-CoA + NADPH
Mass and charge balanced.
Compounds:
- Cis,cis,cis-10,13,16-docosatrienoyl-CoA (MNXM1102010; biggM:CE4847), C43H68N7O17P3S, charge -4, SMILES CCCCC/C=C\C/C=C\C/C=C\CCCCCCCCC(=O)SCCNC(=O)CCNC(=O)[C@H](O)C(C)(C)COP(=O)([O-])OP(=O)([O-])OC[C@@H]1O[C@H](N2C=NC3=C(N)N=CN=C32)[C@H](O)[C@@H]1OP(=O)([O-])[O-]
- NADP(+) (MNXM5; chebi:58349), C21H25N7O17P3, charge -3, SMILES NC(=O)C1=CC=C[N+]([C@@H]2O[C@H](COP(=O)([O-])OP(=O)([O-])OC[C@H]3O[C@@H](N4C=NC5=C4N=CN=C5N)[C@H](OP(=O)([O-])[O-])[C@@H]3O)[C@@H](O)[C@H]2O)=C1
- H(+) (MNXM1; mnx:PROTON), H, charge 1, SMILES [H+]
- Trans,cis,cis,cis-2,10,13,16-docosatetraenoyl-CoA (MNXM730155; biggM:CE4846), C43H66N7O17P3S, charge -4, SMILES CCCCC/C=C\C/C=C\CC=CCCCCCC/C=C/C(=O)SCCNC(=O)CCNC(=O)[C@H](O)C(C)(C)COP(=O)([O-])OP(=O)([O-])OC[C@@H]1O[C@H](N2C=NC3=C(N)N=CN=C32)[C@H](O)[C@@H]1OP(=O)([O-])[O-]
- NADPH (MNXM738702; chebi:57783), C21H26N7O17P3, charge -4, SMILES NC(=O)C1=CN([C@@H]2O[C@H](COP(=O)([O-])OP(=O)([O-])OC[C@H]3O[C@@H](N4C=NC5=C4N=CN=C5N)[C@H](OP(=O)([O-])[O-])[C@@H]3O)[C@@H](O)[C@H]2O)C=CC1

The same reaction in each source database:
- BiGG RE3168C (RE3168): Nicotinamide adenine dinucleotide phosphate + Cis,cis,cis-10,13,16-docosatrienoyl-CoA = H+ + Nicotinamide adenine dinucleotide phosphate - reduced + Trans,cis,cis,cis-2,10,13,16-docosatetraenoyl-CoA
